Kinetic measurements of one enzymatic reaction
Arabidopsis thaliana: cinnamyl-alcohol dehydrogenase (EC 1.1.1.195).
  - forward direction; rate law Michaelis-Menten; recombinant; pH 6.25, 30 °C; Km(5-Hydroxyconiferaldehyde) 8.5e-05 M, concentration(unknown compound) 0.008 to 0.36 mg/ml, concentration(NADPH) 0.0004 M, kcat/Km(5-Hydroxyconiferaldehyde) 3e+04 M^-1 s^-1, Vmax 3.23e-05 katal g^-1, kcat 2.52 s^-1, concentration(5-Hydroxyconiferaldehyde) 7.6e-05 to 0.0004 M
  - forward direction; rate law Michaelis-Menten; recombinant; pH 6.25, 30 °C; Km(5-Hydroxyconiferaldehyde) 0.000336 M, concentration(NADPH) 0.0004 M, kcat 1.34 s^-1, concentration(5-Hydroxyconiferaldehyde) 7.6e-05 to 0.0004 M, Vmax 1.64e-05 katal g^-1, kcat/Km(5-Hydroxyconiferaldehyde) 4000 M^-1 s^-1, concentration(unknown compound) 0.008 to 0.36 mg/ml
  - forward direction; rate law Michaelis-Menten; recombinant; pH 6.25, 30 °C; concentration(NADPH) 0.0004 M, kcat/Km(5-Hydroxyconiferaldehyde) 2800 M^-1 s^-1, concentration(5-Hydroxyconiferaldehyde) 7.6e-05 to 0.0004 M, Vmax 1.79e-05 katal g^-1, Km(5-Hydroxyconiferaldehyde) 0.000534 M, concentration(unknown compound) 0.008 to 0.36 mg/ml, kcat 1.47 s^-1
  - forward direction; rate law Michaelis-Menten; recombinant; pH 6.25, 30 °C; kcat 0.21 s^-1, kcat/Km(5-Hydroxyconiferaldehyde) 280 M^-1 s^-1, Km(5-Hydroxyconiferaldehyde) 0.000756 M, concentration(NADPH) 0.0004 M, concentration(5-Hydroxyconiferaldehyde) 7.6e-05 to 0.0004 M, Vmax 2.7e-06 katal g^-1, concentration(unknown compound) 0.008 to 0.36 mg/ml
  - forward direction; rate law Michaelis-Menten; recombinant; pH 6.25, 30 °C; Km(5-Hydroxyconiferaldehyde) 0.000457 M, kcat/Km(5-Hydroxyconiferaldehyde) 1800 M^-1 s^-1, concentration(5-Hydroxyconiferaldehyde) 7.6e-05 to 0.0004 M, Vmax 1.04e-05 katal g^-1, concentration(NADPH) 0.0004 M, concentration(unknown compound) 0.008 to 0.36 mg/ml, kcat 0.81 s^-1
Arabidopsis thaliana: cinnamyl-alcohol dehydrogenase (EC 1.1.1.195), CAD5 (O49482). Source: Functional reclassification of the putative cinnamyl alcohol dehydrogenase multigene family in Arabidopsis (PMID 14745009).
  - forward direction; cofactor Zn2+; rate law Michaelis-Menten; recombinant; pH 6.25, 30 °C; concentration(5-Hydroxyconiferaldehyde) 7e-06 to 0.0004 M, kcat/Km(5-Hydroxyconiferaldehyde) 3.7e+05 M^-1 s^-1, Km(5-Hydroxyconiferaldehyde) 2.2e-05 M, concentration(unknown compound) 0.008 to 0.36 mg/ml, Vmax 0.0001069 katal g^-1, concentration(NADPH) 0.0004 M, kcat 8.28 s^-1

Reaction: H+ + NADPH + 5-Hydroxyconiferaldehyde <-> NADP+ + 5-Hydroxyconiferyl alcohol (SABIO-RK)